MNXR117101: membrane-type matrix metalloproteinase-1

Reaction: Collagenase (MNXM16815) + H2O (WATER) = C-terminal proteinogenic amino-acid residue (MNXM729060) + a procollagenase (MNXM78109)
Not balanced or not checked.
Compounds:
- Collagenase (MNXM16815; keggC:C00816)
- H2O (WATER; mnx:WATER), H2O, charge 0, SMILES [H]O[H]
- C-terminal proteinogenic amino-acid residue (MNXM729060; chebi:90782), C2H2NO2*2, charge -1, SMILES [*]N[C@@H]([*])C(=O)[O-]
- a procollagenase (MNXM78109; metacycM:Procollagenases)
EC numbers: 3.4.24.80 (membrane-type matrix metalloproteinase-1)

The same reaction in each source database:
- MetaCyc RXN-11700: H2O + a collagenase => a procollagenase + a peptide
